COL4A2 mutation
KEGG variant 1284v1, Homo sapiens
Type: Loss of function
Gene: COL4A2  collagen alpha-2(IV) chain preproprotein

## Variations
  mutations; OmimVar: 120090

## Networks
  Cytoskeleton in muscle cells (nt06539)
  Integrin signaling (nt06548)

## Diseases
  Porencephaly (H00839)
  Brain small vessel disease (H00877)

## References
  Verbeek E et al. COL4A2 mutation associated with familial porencephaly and small-vessel disease. Eur J Hum Genet 20:844-51 (2012) PMID:22333902
